MNXR150191: R08234

Reaction: azathioprine = mercaptopurine + 1-Methyl-4-nitroimidazole
Not balanced or not checked.
Compounds:
- azathioprine (MNXM1103829; chebi:2948), C9H7N7O2S, charge 0, SMILES CN1C=NC([N+](=O)[O-])=C1SC1=NC=NC2=C1NC=N2
- mercaptopurine (MNXM1156; chebi:50667), C5H4N4S, charge 0, SMILES S=C1NC=NC2=C1NC=N2
- 1-Methyl-4-nitroimidazole (MNXM9628; chebi:80615), C4H5N3O2, charge 0, SMILES CN1C=NC([N+](=O)[O-])=C1

The same reaction in each source database:
- KEGG R08234: Azathioprine <=> 6-Mercaptopurine + 1-Methyl-4-nitroimidazole
- ModelSEED rxn11762 (R08234): 2 H+ + Azathioprine = Mercaptopurine + 1-Methyl-4-nitroimidazole
- ModelSEED rxn39889: 2 H+ + Azathioprine = Thiopurine + 1-Methyl-4-nitroimidazole
